EC 3.1.1.24: 3-oxoadipate enol-lactonase (BRENDA)
Reaction: 3-Oxoadipate enol-lactone + H2O = 3-oxoadipate
Class: Hydrolases > Acting on ester bonds > Carboxylic-ester hydrolases
Synonyms: carboxymethylbutenolide lactonase, beta-ketoadipate enol-lactone hydrolase, ELH I, ELH II, 3-oxoadipate enol-lactone hydrolase, CatD, 3-oxoadipate enol-lactone hydrolase/4-carboxymuconolactone decarboxylase, PcaL, 4-methyl-3-oxoadipate enol-lactone hydrolase, mmlL, 3-oxoadipate-enol-lactonase, PcaD, enol-lactone hydrolase, ELH, RHA1_ro01338
BRENDA pathways: 4-hydroxymandelate degradation
KEGG pathways: Benzoate degradation; Microbial metabolism in diverse environments
MetaCyc pathways: 4-methylcatechol degradation (ortho cleavage); catechol degradation to beta-ketoadipate; protocatechuate degradation II (ortho-cleavage pathway)

Protein in Pseudomonas putida: studied in [Ornston 1970, Yeh 1984]; A.312 [Ornston 1966]; PRS2000 [Hughes 1988]; strain 60, a phage resistent isolate from strain 2178 [McCorkle 1980]; pcaD (Q88N36) [Okamura-Abe 2016]
Natural substrates and products in Pseudomonas putida: (5-oxo-4,5-dihydrofuran-2-yl)acetic acid + H2O -> ? (the enzyme acts on the product of EC 4.1.1.44 4-carboxymuconolactone decarboxylase) [Ornston 1970, Hughes 1988, Yeh 1984, McCorkle 1980]
Substrates and products in Pseudomonas putida: (5-oxo-4,5-dihydrofuran-2-yl)acetic acid + H2O -> 3-oxoadipate (3-oxoadipate enol-lactone) [Ornston 1970, Ornston 1966, Hughes 1988, Yeh 1984, McCorkle 1980]
Inhibitors (-) in Pseudomonas putida: 3-oxoadipate (10% inhibition at a concentration of 1 mM; 50% inhibition at a concentration of 10 mM; i.e. beta-ketoadipate) [Yeh 1984]; 5,5'-dithiobis(2-nitrobenzoic acid) (completely inactivated, activity can not be recovered by adding dithiothreitol) [Yeh 1984]; not inhibited by adipate and levulinate at a concentration of 20 mM [Yeh 1984]; p-chloromercuribenzoate (completely inactivated at a concentration of 0.005 mM, 95% of the activity can be recovered by addition of 10 mM dithiothreitol in the reaction mixture; inhibition can not be prevented in the presence of beta-ketoadipate) [Yeh 1984]
Ki in Pseudomonas putida: 10 mM for 3-oxoadipate [Yeh 1984]
KM in Pseudomonas putida: 0.012 mM for 2-(5-oxo-4,5-dihydrofuran-2-yl)acetic acid [Ornston 1970, Ornston 1966]
Specific activity in Pseudomonas putida: 717 µmol/min/mg [Ornston 1970, Ornston 1966]
Function in Pseudomonas putida: malfunction (PcaJ (beta-ketoadipate:succinyl-coenzyme A transferase) inactivation results in production of 3-oxoadipate from protocatechuic acid. The mutant is a biocatalyst to produce both 3-oxoadipate and muconolactone from a lignin-related aromatic compound, a portion of the produced 3-oxoadipate is converted to levulinic acid through a purification step consisting of extraction from the culture and recrystallization. Muconolactone is purified from the culture of the PcaD-inactivated mutant of KT2440, although the isomeric beta-ketoadipate enol-lactone is supposed to be produced because it is the substrate of PcaD) [Okamura-Abe 2016]; metabolism (the enzyme is part of the metabolic pathway for 4-hydroxphenyl and guaiacyl lignin-related aromatic compounds in Pseudomonas putida strain KT2440. 3-Carboxymuconolactone (CML), muconolactone (ML), and betaketoadipate enol-latone (KEL), i.e. 3-oxoadipate, are intermediates observed in the metabolism of lignin-related aromatics) [Okamura-Abe 2016]
Variants in Pseudomonas putida: preparation of beta-ketoadipate:succinyl-coenzyme A transferase (PcaJ)- and beta-ketoadipate enol lactone hydrolase (PcaD)-inactivated mutants. A double mutant strain shows no beta-ketoadipate:succinyl-coenzyme A transferase and beta-ketoadipate enol lactone hydrolase activties and is unable to assimilate vanillate (VA) and protocatechuate (PCA), and is designated as Pseudomonas putida strain KT2440-dJ, phenotype, overview [Okamura-Abe 2016]
Subunits in Pseudomonas putida: trimer (3 * 11000, SDS-PAGE) [McCorkle 1980]
Molecular weight in Pseudomonas putida: 33000 Da (gel filtration) [Ornston 1970]; 33000 Da [Ornston 1966]; 11000 Da (3 * 11000, SDS-PAGE) [McCorkle 1980]; 30000-33000 Da (gel filtration) [McCorkle 1980]
pH optimum in Pseudomonas putida: 7.5-10 [Ornston 1970]; 7.5-10 (decrease of the activity is dependent on the buffer, the enzyme is less active in Tris-HCl than in potassium phosphate buffer at pH 7.5) [Ornston 1966]
Thermal stability in Pseudomonas putida: 55 °C (half-life, 3 min in 0.02 M sodium potassium phosphate buffer, pH 6.8, 0.005 mM Mg-EDTA) [Ornston 1966]
Cloning in Pseudomonas putida: pcaD gene cloned and expressed in Escherichia coli [Hughes 1988]
Purification in Pseudomonas putida: 422fold [Ornston 1970, Ornston 1966]; 168fold, 6 step purification [McCorkle 1980]
Names used in Pseudomonas putida: beta-ketoadipate enol-lactone hydrolase [Ornston 1966, Hughes 1988, McCorkle 1980, Okamura-Abe 2016]; PcaD [Hughes 1988, Okamura-Abe 2016]

Protein in Acinetobacter calcoaceticus: studied in [Shanley 1986, Yeh 1984, Yeh 1980, Patel 1975]
Natural substrates and products in Acinetobacter calcoaceticus: (5-oxo-4,5-dihydrofuran-2-yl)acetic acid + H2O -> ? (the enzyme acts on the product of EC 4.1.1.44 4-carboxymuconolactone decarboxylase) [Shanley 1986, Yeh 1984, Yeh 1980, Patel 1975]
Substrates and products in Acinetobacter calcoaceticus: (5-oxo-4,5-dihydrofuran-2-yl)acetic acid + H2O -> 3-oxoadipate (3-oxoadipate enol-lactone) [Shanley 1986, Yeh 1984, Yeh 1980, Patel 1975]
Inhibitors (-) in Acinetobacter calcoaceticus: p-chloromercuribenzoate (completely inactivated after 49 h at 22°C, activity can not be recovered by adding dithiothreitol) [Shanley 1986]; 3-oxoadipate (50% inhibition at a concentration of 17 mM; i.e. beta-ketoadipate) [Yeh 1984]; not inhibited by adipate and levulinate at a concentration of 20 mM [Yeh 1984]; p-chloromercuribenzoate [Yeh 1984]
Ki in Acinetobacter calcoaceticus: 17 mM for 3-oxoadipate [Yeh 1984]
Specific activity in Acinetobacter calcoaceticus: 300 µmol/min/mg (purified enzyme) [Yeh 1980]; 500 µmol/min/mg (ELH II) [Patel 1975]; 580 µmol/min/mg (ELH I) [Patel 1975]
Subunits in Acinetobacter calcoaceticus: dimer (2 * 12000, SDS-Page) [Patel 1975]; primarily as dimers, two further bands appear, the protein may associate to form higher oligomers [Patel 1975]
Molecular weight in Acinetobacter calcoaceticus: 30000-33000 Da (gel filtration) [Yeh 1980]; 12000 Da (2 * 12000, SDS-Page) [Patel 1975]; 25000 Da (ELH I and ELH II, gel filtration) [Patel 1975]
Cloning in Acinetobacter calcoaceticus: catD gene cloned and expressed in Pseudomonas putida and Escherichia coli [Shanley 1986]
Purification in Acinetobacter calcoaceticus: 94fold, 10 step purification [Yeh 1980]; ELH I and II, 290fold, and 550fold [Patel 1975]
Names used in Acinetobacter calcoaceticus: beta-ketoadipate enol-lactone hydrolase (form I and II, catD gene product) [Shanley 1986]; CatD [Shanley 1986]; beta-ketoadipate enol-lactone hydrolase (form I and II) [Yeh 1980, Patel 1975]; ELH I (protocatechuate-induced) [Patel 1975]; ELH II (cis, cis-muconate-induced) [Patel 1975]

Protein in Paraburkholderia xenovorans: pcaD (Q13KT2) [Bains 2011, Knapik 2012]
Natural substrates and products in Paraburkholderia xenovorans: 3-oxoadipate enol-lactone + H2O -> 3-oxoadipate [Knapik 2012]
Substrates and products in Paraburkholderia xenovorans: 3-oxoadipate-enol-lactone + H2O -> 3-oxoadipate (also known as beta-ketoadipate-enol-lactone) [Bains 2011]; 4-hydroxy-3-pentenoic acid gamma-lactone + H2O -> 4-oxopentanoic acid (product: i.e. levulinic acid) [Bains 2011]
Subunits in Paraburkholderia xenovorans: homodimer (x-ray crystallography) [Bains 2011]
Molecular weight in Paraburkholderia xenovorans: 57600 Da (calculated from amino acid sequence) [Bains 2011]
Crystal structure in Paraburkholderia xenovorans: in complex with levulinic acid [Bains 2011]
Cloning in Paraburkholderia xenovorans: expressed in Escherichia coli [Bains 2011]
Purification in Paraburkholderia xenovorans: Ni2+ affinity column chromatography and Superdex75 gel filtration [Bains 2011]
Names used in Paraburkholderia xenovorans: 3-oxoadipate-enol-lactonase [Bains 2011, Knapik 2012]; ELH [Bains 2011]; enol-lactone hydrolase [Bains 2011]; PcaD [Bains 2011, Knapik 2012]

Protein in Rhodococcus jostii: Q0SH24 (Q0SH24: bifunctional 3-oxoadipate enol-lactone hydrolase/4-carboxymuconolactone decarboxylase, EC 3.1.1.24 and EC 4.1.1.44, respectively) [Yamanashi 2015]
Natural substrates and products in Rhodococcus jostii: 3-oxoadipate enol-lactone + H2O -> 3-oxoadipate [Yamanashi 2015]; PcaL is a bidomain, bifunctional protein consisting of gamma-carboxy-muconolactone decarboxylase and 3-oxoadipate enol-lactone hydrolase activities [Yamanashi 2015]
Substrates and products in Rhodococcus jostii: enzyme additionally catalyzes the decarboxylation of 4-carboxymuconolactone to give substrate beta-oxoadipate enol-lactone, reaction of EC 4.1.1.44 [Yamanashi 2015]; product identification by LC-MS and NMR spectrometric analysis [Yamanashi 2015]
Function in Rhodococcus jostii: metabolism (the enzyme is involved in the protocatechuate branch of the 3-oxoadipate pathway, which is a major pathway involved in the catabolism of the aromatic compounds in microbes) [Yamanashi 2015]
Subunits in Rhodococcus jostii: x * 40000, SDS-PAGE [Yamanashi 2015]
Cloning in Rhodococcus jostii: expression in Escherichia coli [Yamanashi 2015]
Names used in Rhodococcus jostii: 3-oxoadipate enol-lactone hydrolase/4-carboxymuconolactone decarboxylase (EC 3.1.1.24 and EC 4.1.1.44, respectively) [Yamanashi 2015]; beta-ketoadipate enol-lactone hydrolase [Yamanashi 2015]; PcaL [Yamanashi 2015]; RHA1_ro01338 (locus name) [Yamanashi 2015]

Protein in Rhodococcus opacus: erythropolis, 1CP [Eulberg 1998]
Reaction and mechanism in Rhodococcus opacus: 3-oxoadipate enol-lactone + H2O = 3-oxoadipate (can not be separated from 4-carboxymuconolactone decarboxylase, EC 4.1.1.44, which catalyzes the preceding reaction. The gene pcaD, which encodes the 3-oxoadipate enol-lactone hydrolase is fused to a second gene pcaC, which encodes the decarboxylase, a protocatechuate catabolic gene cluster) [Eulberg 1998]
Substrates and products in Rhodococcus opacus: (5-oxo-4,5-dihydrofuran-2-yl)acetic acid + H2O -> 3-oxoadipate (3-oxoadipate enol-lactone) [Eulberg 1998]
Molecular weight in Rhodococcus opacus: 42000 Da (gel filtration) [Eulberg 1998]; 42230 Da (calculated from the DNA sequence) [Eulberg 1998]
Purification in Rhodococcus opacus: can not be separated from 4-carboxymuconolactone decarboxylase, EC 4.1.1.44, which catalyzes the preceding reaction. The gene pcaD, which encodes the 3-oxoadipate enol-lactone hydrolase is fused to a second gene pcaC, which encodes the decarboxylase, a protocatechuate catabolic gene cluster [Eulberg 1998]
Names used in Rhodococcus opacus: 3-oxoadipate enol-lactone hydrolase [Eulberg 1998]

Protein in Rhizobium leguminosarum: biovar trifolii, WU95 wild type, MNF9013 mutant able to grow on protocatechuate, but not on 4-hydroxybenzoate [Wong 1991]
Reaction and mechanism in Rhizobium leguminosarum: 3-oxoadipate enol-lactone + H2O = 3-oxoadipate (two uptake systems for 4-hydroxybenzoate and protocatechuate by the 3-oxoadipate pathway) [Wong 1991]
Substrates and products in Rhizobium leguminosarum: (5-oxo-4,5-dihydrofuran-2-yl)acetic acid + H2O -> 3-oxoadipate (3-oxoadipate enol-lactone) [Wong 1991]
Specific activity in Rhizobium leguminosarum: 0.161 µmol/min/mg (MNF9013, mutant unable to grow on 4-hydroxybenzoate) [Wong 1991]; 0.171 µmol/min/mg (WU95, wild type) [Wong 1991]

Protein in Pseudomonas reinekei: studied in [Marin 2010]
Substrates and products in Pseudomonas reinekei: 3-methylmuconolactone + H2O -> ? [Marin 2010]; 4-methyl-3-oxoadipate enol-lactone + H2O -> 4-methyl-3-oxoadipate + H+ [Marin 2010]
Names used in Pseudomonas reinekei: 4-methyl-3-oxoadipate enol-lactone hydrolase [Marin 2010]; mmlL [Marin 2010]

Protein in Pseudomonas putida PRS2000: PRS2000 [Hughes 1988]
Natural substrates and products in Pseudomonas putida PRS2000: (5-oxo-4,5-dihydrofuran-2-yl)acetic acid + H2O -> ? (the enzyme acts on the product of EC 4.1.1.44 4-carboxymuconolactone decarboxylase) [Hughes 1988]
Substrates and products in Pseudomonas putida PRS2000: (5-oxo-4,5-dihydrofuran-2-yl)acetic acid + H2O -> 3-oxoadipate (3-oxoadipate enol-lactone) [Hughes 1988]

Protein in Pseudomonas putida A.312: A.312 [Ornston 1966]
Substrates and products in Pseudomonas putida A.312: (5-oxo-4,5-dihydrofuran-2-yl)acetic acid + H2O -> 3-oxoadipate (3-oxoadipate enol-lactone) [Ornston 1966]

Substrates and products in Rhodococcus opacus 1CP: (5-oxo-4,5-dihydrofuran-2-yl)acetic acid + H2O -> 3-oxoadipate (3-oxoadipate enol-lactone) [Eulberg 1998]

Protein in Pseudomonas putida ATCC 47054 / Pseudomonas putida DSM 6125 / Pseudomonas putida NCIMB 11950: pcaD (Q88N36) [Okamura-Abe 2016]

References:
[Ornston 1970] Ornston, L.N. Conversion of catechol and protocatechuate to beta-ketoadipate (Pseudomonas putida) (1970), Methods Enzymol., 17A, 529-549.
[Shanley 1986] Shanley, M.S.; Neidle, E.L.; Parales, R.E.; Ornston, L.N. Cloning and expression of Acinetobacter calcoaceticus catBCDE genes in Pseudomonas putida and Escherichia coli (1986), J. Bacteriol., 165, 557-563.
[Ornston 1966] Ornston, L.N. The conversion of catechol and protocatechuate to beta-ketoadipate by Pseudomonas putida (1966), J. Biol. Chem., 241, 3787-3794.
[Wong 1991] Wong, C.M.; Dilworth, M.J.; Glenn, A.R. Evidence for two uptake systems in Rhizobium leguminosarum for hydroxy-aromatic compounds metabolized by the 3-oxoadipate pathway (1991), Arch. Microbiol., 156, 385-391.
[Eulberg 1998] Eulberg, D.; Lakner, S.; Golovleva, L.A.; Schlömann, M. Characterization of a protocatechuate catabolic gene cluster from Rhodococcus opacus 1CP: evidence for a merged enzyme with 4-carboxymuconolactone-decarboxylating and 3-oxoadipate enol-lactone-hydrolyzing activity (1998), J. Bacteriol., 180, 1072-1081.
[Hughes 1988] Hughes, E.J.; Shapiro, M.K.; Houghton, J.E.; Ornston, L.N. Cloning and expression of pca genes from Pseudomomas putida in Escherichia coli (1988), J. Gen. Microbiol., 134, 2877-2887.
[Yeh 1984] Yeh, W.K.; Ornston, L.N. p-Chloromercuribenzoate specifically modifies thiols associated with the active sites of beta-ketoadipate enol-lactone hydrolase and succinyl CoA: beta-ketoadipate CoA transferase (1984), Arch. Microbiol., 138, 102-105.
[Yeh 1980] Yeh, W.K.; Fletcher, P.; Ornston, L.N. Evolutionary divergence of co-selected beta-ketoadipate enol-lactone hydrolases in Acinetobacter calcoaceticus (1980), J. Biol. Chem., 255, 6342-6346.
[McCorkle 1980] McCorkle, G.M.; Yeh, W.K.; Fletcher, P.; Ornston, L.N. Repetitions in the NH2-terminal amino acid sequence of beta-ketoadipate enol-lactone hydrolase from Pseudomonas putida (1980), J. Biol. Chem., 255, 6335-6341.
[Patel 1975] Patel, R.N.; Mazumdar, S.; Ornston, L.N. beta-Ketoadipate enol-lactone hydrolases I and II from Acinetobacter calcoaceticus (1975), J. Biol. Chem., 250, 6567-6577.
[Marin 2010] Marin, M.; Perez-Pantoja, D.; Donoso, R.; Wray, V.; Gonzalez, B.; Pieper, D.H. Modified 3-oxoadipate pathway for the biodegradation of methylaromatics in Pseudomonas reinekei MT1 (2010), J. Bacteriol., 192, 1543-1552.
[Bains 2011] Bains, J.; Kaufman, L.; Farnell, B.; Boulanger, M.J. A product analog bound form of 3-oxoadipate-enol-lactonase (PcaD) reveals a multifunctional role for the divergent cap domain (2011), J. Mol. Biol., 406, 649-658.
[Knapik 2012] Knapik, A.A.; Petkowski, J.J.; Otwinowski, Z.; Cymborowski, M.T.; Cooper, D.R.; Majorek, K.A.; Chruszcz, M.; Krajewska, W.M.; Minor, W. A multi-faceted analysis of RutD reveals a novel family of alpha/beta hydrolases (2012), Proteins, 80, 2359-2368.
[Yamanashi 2015] Yamanashi, T.; Kim, S.Y.; Hara, H.; Funa, N. In vitro reconstitution of the catabolic reactions catalyzed by PcaHG, PcaB, and PcaL the protocatechuate branch of the beta-ketoadipate pathway in Rhodococcus jostii RHA1 (2015), Biosci. Biotechnol. Biochem., 79, 830-835 .
[Okamura-Abe 2016] Okamura-Abe, Y.; Abe, T.; Nishimura, K.; Kawata, Y.; Sato-Izawa, K.; Otsuka, Y.; Nakamura, M.; Kajita, S.; Masai, E.; Sonoki, T.; Katayama, Y. Beta-ketoadipic acid and muconolactone production from a lignin-related aromatic compound through the protocatechuate 3,4-metabolic pathway (2016), J. Biosci. Bioeng., 121, 652-658 .